aldh8a1, aldehyde dehydrogenase 8 family, member A1 (Danio rerio)

Lipid-related gene in the LIPID MAPS Proteome Database (LMP011856). Gene ID 447801. UniProt Q66I21.

Synonyms: zgc:92068; wu:fi34g05
Similarity: Belongs to the aldehyde dehydrogenase family.
GO function: oxidoreductase activity, acting on the aldehyde or oxo group of donors, NAD or NADP as acceptor (IEA)
Domains: Aldehyde dehydrogenase N-terminal domain; Aldehyde dehydrogenase domain; Aldehyde dehydrogenase, C-terminal; Aldehyde dehydrogenase, cysteine active site; Aldehyde dehydrogenase, glutamic acid active site; Aldehyde/histidinol dehydrogenase